MNXR170720: reaction in the MetaNetX namespace

Reaction: hexadecanoate (MNXM108) + H(+) (MNXM1) + 1-octadecanoyl-sn-glycero-3-phosphocholine (MNXM734086) = 1-octadecanoyl-2-hexadecanoyl-sn-glycero-3-phosphocholine (MNXM69527) + H2O (WATER)
Mass and charge balanced.
Compounds:
- hexadecanoate (MNXM108; chebi:7896), C16H31O2, charge -1, SMILES CCCCCCCCCCCCCCCC(=O)[O-]
- H(+) (MNXM1; mnx:PROTON), H, charge 1, SMILES [H+]
- 1-octadecanoyl-sn-glycero-3-phosphocholine (MNXM734086; chebi:73858), C26H54NO7P, charge 0, SMILES CCCCCCCCCCCCCCCCCC(=O)OC[C@@H](O)COP(=O)([O-])OCC[N+](C)(C)C
- 1-octadecanoyl-2-hexadecanoyl-sn-glycero-3-phosphocholine (MNXM69527; chebi:75026), C42H84NO8P, charge 0, SMILES CCCCCCCCCCCCCCCCCC(=O)OC[C@H](COP(=O)([O-])OCC[N+](C)(C)C)OC(=O)CCCCCCCCCCCCCCC
- H2O (WATER; mnx:WATER), H2O, charge 0, SMILES [H]O[H]

The same reaction in each source database:
- Rhea 56440: 1-octadecanoyl-2-hexadecanoyl-sn-glycero-3-phosphocholine + H2O = 1-octadecanoyl-sn-glycero-3-phosphocholine + hexadecanoate + H(+)
